The Notch–Delta–Jagged signaling pathway
Impulsive control of a nonlinear dynamical network and its application to biological networks. Min Luo, et al. J Biol Phys. 2019 Mar;45(1):31-44. PMC6408570, F4

Schematic illustration of the Notch–Delta–Jagged signaling pathway. The trans-activation occurs when the receptor (Notch) of the receiver cell interacts with the ligand of the sender cell (Delta or Jagged) or with external ligands in a soluble form (Dext or Jext). The released signal NICD activates the expression of Notch and Jagged and inhibits the expression of Delta. The cis-inhibition occurs between the receptor and ligand in the same cell and leads to the degradation of both proteins

Text mining of the figure suggests these Homo sapiens genes: NOTCH2, NOTCH4, NOTCH1, NOTCH3
